Organism: Homo sapiens

Steps, following the curated links (steps without a link are placed after those that make their inputs):

Step 1. TMEM55B translocates to the nucleus
Under conditions of cellular stress, TMEM55B (type I phosphatidylinositol 4,5-bisphosphate 4-phosphatase) translocates to the nucleus through an unknown mechanism (Zou et al. 2007).
TMEM55B (PIP4P1) [late endosome membrane] => TMEM55B (PIP4P1) [nucleoplasm]
References, PMID: 17940011
Leads to: step 2

Step 2. PI(4,5)P2 is dephosphorylated to PI5P by TMEM55B in the nucleus
Translocation of TMEM55B (type I phosphatidylinositol 4,5-bisphosphate 4-phosphatase) to the nucleus under conditions of cellular stress leads to dephosphorylation of nuclear PI(4,5)P2 to PI5P, thus increasing the concentration of PI5P in the nucleus (Zou et al. 2007). PIP2 and its derivatives are not associated with nuclear envelope structures (Bornenkov et al. 1998) but localize to poorly defined subnuclear compartments called nuclear specks (reviewed by Barlow et al. 2010).
PI(4,5)P2 + H2O => PI5P + Pi
Compartment: nucleoplasm
Catalysed by: TMEM55B (PIP4P1), phosphatidylinositol-4,5-bisphosphate 4-phosphatase activity (EC 3.1.3.78)
Where:
  PI(4,5)P2 = 1-phosphatidyl-1D-myo-inositol 4,5-bisphosphate(5-)
  PI5P = 1-phosphatidyl-1D-myo-inositol 5-phosphate(3-)
References, PMID: 19846310, 17940011, 9843587
Leads on, in another pathway, to: ING2 binds PI5P

Step 3. PI5P is phosphorylated to PI(4,5)P2 by PIP4K2 dimers in the nucleus
In the nucleus, phosphatidylinositol 5-phosphate (PI5P) is phosphorylated to phosphatidylinositol 4,5-bisphosphate (PI(4,5)P2) mainly by phosphatidylinositol-5-phosphate 4-kinase type-2 beta (PIP4K2B). In the nucleus, PIP4K2B predominantly functions as a homodimer or a heterodimer with PIP4K2A. A low level of PIP4K2A homodimers can also be found in the nucleus. Nuclear localization of PIP4K2C has not been examined but is assumed to be possible, at least through formation of heterodimers with PIP4K2B (Ciruela et al. 2000, Jones et al. 2006, Bultsma et al. 2010). Under conditions of cellular stress, nuclear PIP4K2B can be phosphorylated by p38 MAP kinases, resulting in PIP4K2B inactivation. The putative p38 target site, serine residue S326 of PIP4K2B, is conserved in PIP4K2A, but the role and mechanism of p38-mediated regulation of PIP4K2 isoforms has not been studied in detail (Jones et al. 2006).
PI5P + ATP => ADP + PI(4,5)P2
Compartment: nucleoplasm
Catalysed by: PIP4K2 dimers, 1-phosphatidylinositol-5-phosphate 4-kinase activity (EC 2.7.1.149)
Where:
  PIP4K2 dimers = any of PIP4K2B:PIP4K2B, PIP4K2A:PIP4K2B, PIP4K2A:PIP4K2A, PIP4K2B:PIP4K2C, PIP4K2A:PIP4K2C, PIP4K2C:PIP4K2C
  PIP4K2B:PIP4K2B = complex of 2 PIP4K2B
  PIP4K2A:PIP4K2B = complex of PIP4K2B, PIP4K2A
  PIP4K2A:PIP4K2A = complex of 2 PIP4K2A
  PIP4K2B:PIP4K2C = complex of PIP4K2C, PIP4K2B
  PIP4K2A:PIP4K2C = complex of PIP4K2C, PIP4K2A
  PIP4K2C:PIP4K2C = complex of 2 PIP4K2C
References, PMID: 16949365, 10698683, 20583997

Genes (4): PIP4K2A, PIP4K2B, PIP4K2C, PIP4P1

Pathway: Synthesis of PIPs in the nucleus
Reactome R-HSA-8847453

Part of: PI Metabolism

Under conditions of cellular stress, nuclear levels of phosphatidylinositol-5-phosphate (PI5P) increase. Type I phosphatidylinositol 4,5-bisphosphate 4-phosphatase TMEM55B translocates to the nucleus under stress via an unknown mechanism (Zou et al. 2007) and generates PI5P from the PI(4,5)P2 substrate. The level of PI5P in the nucleus is kept low because of the phosphatidylinositol-5-phosphate 4-kinase activity of nuclear PIP4K2 dimers, mainly dimers containing PIP4K2B (Ciruela et al. 2000). Under conditions of cellular stress, nuclear PIP4K2B is phosphorylated and inactivated by p38 MAP family kinases (Jones et al. 2006).
References, PMID: 16949365, 10698683, 17940011